# Pizotifen malate
KEGG drug D08397
Also called: Mosegor (TN); Sandomigran (TN)

Properties
Formula: C19H21NS. C4H6O5
Exact mass: 429.1610
Mol weight: 429.53

Efficacy
Antimigraine, Serotonin receptor antagonist

Targets
HTR2
HTR1

Pathways of the targets
Neuroactive ligand-receptor interaction (hsa04080)
Serotonergic synapse (hsa04726)

Classification
Anatomical Therapeutic Chemical (ATC) classification > N NERVOUS SYSTEM > N02 ANALGESICS > N02C ANTIMIGRAINE PREPARATIONS > N02CX Other antimigraine preparations > N02CX01 Pizotifen
Target-based classification of drugs > G Protein-coupled receptors > Rhodopsin family > Serotonin > HTR1
Target-based classification of drugs > G Protein-coupled receptors > Rhodopsin family > Serotonin > HTR2

Comment
ATC code: N02CX01
Chemical structure group: DG00842

Cross-references
CAS: 5189-11-7
PubChem: 96025083
ChEBI: 50213
LigandBox: D08397
NIKKAJI: J300.561E
